Possible Homo sapiens genes, matched automatically to the figure's text: HK2, PARP14, KLF4, CD4, STAT3, NLRP3, PDK1, IL4

Caption: Metabolic reprogramming-mediated differentiation of multi-immunity cells. Microglia differentiate into the M1 phenotype through glycolytic metabolism, a process regulated by the upregulation of PKM2, GLUT, and HK2 proteins. They differentiate into the M2 phenotype via oxidative phosphorylation (OXPHOS) mediated by the Klf4/Parp14 signaling pathway. Lactic acid induces the activation of CD8+ T cells, CD4+ T cells, regulatory T cells (Treg), and T helper 1 (Th1) cells. Neutrophils can be activated to adopt the N1 and N2 phenotypes. Macrophages induced to the M1 phenotype contribute to cytokine storm formation, whereas those polarized to the M2 phenotype promote tissue remodeling
Paper: The spatiotemporal dynamic evolution of post-stroke neuroinflammation: energy metabolism mechanisms of acute response and chronic progression. Yating Du, et al. Front Pharmacol. 2026 Feb 24;17(NA). PMC12971687, F2
Pathway figure: Metabolic reprogramming-mediated differentiation of multi-immunity cells
